D-Aspartic Acid
Homo sapiens, Comparative Toxicogenomics Database, MeSH D026603

Interactions in context:
- SOD1 protein affects the reaction [Glycine results in increased secretion of D-Aspartic Acid] (PMID 12684256)

Effects on cell and tissue processes:
- [benzyloxyaspartate affects amino acid transport] which results in decreased uptake of D-Aspartic Acid, in Hep G2 Cells (PMID 32363662)
- benzyloxyaspartate affects the reaction [[bisphenol A affects amino acid transport] which affects the uptake of D-Aspartic Acid], in Hep G2 Cells (PMID 32363662)
- [bisphenol A affects amino acid transport] which affects the uptake of D-Aspartic Acid, in Hep G2 Cells (PMID 32363662)
- [[Choline co-treated with benzyloxyaspartate] affects amino acid transport] which results in decreased uptake of D-Aspartic Acid, in Hep G2 Cells (PMID 32363662)
- Dactinomycin affects the reaction [[bisphenol A affects amino acid transport] which affects the uptake of D-Aspartic Acid], in Hep G2 Cells (PMID 32363662)
- D-Aspartic Acid affects amino acid transport, in Hep G2 Cells (PMID 32363662)
- [D-Aspartic Acid affects amino acid transport] which results in decreased uptake of D-Aspartic Acid, in Hep G2 Cells (PMID 32363662)
- [dihydrokainic acid affects amino acid transport] which results in decreased uptake of D-Aspartic Acid, in Hep G2 Cells (PMID 32363662)
- dihydrokainic acid affects the reaction [[bisphenol A affects amino acid transport] which affects the uptake of D-Aspartic Acid], in Hep G2 Cells (PMID 32363662)
- D-Aspartic Acid results in increased cellular metabolic process, in Hep G2 Cells, Mitochondria (PMID 32363662)
